# Maf (MAF bZIP transcription factor)

Organism: Mus musculus
Source: TRRUST v2
Content: regulatory links found by sentence-based text mining and checked by hand

Activated targets (4):
- Ccnd2 (cyclin D2): PMID 14998494
- Gcg (glucagon): PMID 14765989
- Maf (MAF bZIP transcription factor): PMID 14521912
- Pdx1 (pancreatic and duodenal homeobox 1): PMID 12551916

Targets, direction not stated (4):
- Cryaa (crystallin, alpha A): PMID 16675956
- Cryab (crystallin, alpha B): PMID 12812528
- Il4 (interleukin 4): PMID 25037220
- Trp53 (transformation related protein 53): PMID 10747965
